MNXR163823: reaction in the MetaNetX namespace

Reaction: L-propargylglycine + L-glutamate = L-gamma-glutamyl-L-propargylglycine
Not balanced or not checked.
Compounds:
- L-propargylglycine (MNXM1371980; chebi:143285), C5H7NO2, charge 0, SMILES C#CC[C@H]([NH3+])C(=O)[O-]
- L-glutamate (MNXM741173; chebi:29985), C5H8NO4, charge -1, SMILES [NH3+][C@@H](CCC(=O)[O-])C(=O)[O-]
- L-gamma-glutamyl-L-propargylglycine (MNXM747064; chebi:143286), C10H13N2O5, charge -1, SMILES C#CC[C@H](NC(=O)CC[C@H]([NH3+])C(=O)[O-])C(=O)[O-]
EC numbers: 6.3.2.-

The same reaction in each source database:
- KEGG R12410: L-Propargylglycine + L-Glutamate <=> gamma-L-Glutamyl-L-propargylglycine
